# AB57_1945 regulon

Organism: Acinetobacter baumannii AB0057
Source: RegPrecise 3
Regulator type: Transcription factor
Size: 8 genes in 1 operons
Method: comparative genomics reconstruction; positions are relative to the first gene's start codon

Regulated operons:
- AB57_1945-PA2298-PA2297-PA2296-PA2295-PA2294-PA2293-PA2292. Site: AGTTGTTATAACAGGT at -24 (score 5.6). Genes: AB57_1945: Putative alkanesulfonate metabolism utilization regulator, GntR family; PA2298 (AB57_1946): Putative reductase (alkanesulfonate metabolism); PA2297 (AB57_1947): Probable ferredoxin; PA2296 (AB57_1948): Alkanesulfonates ABC transporter, substrate-binding protein; PA2295 (AB57_1949): Alkanesulfonates ABC transporter, permease protein; PA2294 (AB57_1950): Alkanesulfonates ABC transporter, ATPase component; PA2293 (AB57_1951): FOG: HEAT repeat protein; PA2292 (AB57_1952): hypothetical protein.

Biological process: Alkanesulfonates utilization
Regulator family: GntR/Others
Regulator locus tag: AB57_1945
Regulog: AB57_1945 - Moraxellaceae
